E3 ubiquitin ligase: NOSIP (nitric oxide synthase interacting protein)
Species: Homo sapiens
Database: UbiBrowser, known E3 ligase substrates
Description: E3 family: UBOX

Substrates (2):
- PPP2CA (protein phosphatase 2 catalytic subunit alpha): PMID 25546391
- EPOR (erythropoietin receptor): This receptor-associated ubiquitin ligase, RUL, co-precipitated with EpoR from mammalian cells and mediated ubiquitination of EpoR; PMID 12746455
